# References for The Redox-Regulated Synthetic Ion Channel (RR-SIC) Family (TC 1.D.305)

Shi, L., W. Zhao, Z. Jiu, J. Guo, Q. Zhu, Y. Sun, B. Zhu, J. Chang, and P. Xin. (2024). Redox-Regulated Synthetic Channels: Enabling Reversible Ion Transport by Modulating the Ion-Permeation Pathway. Angew Chem Int Ed Engl 63: e202403667.